A compound

[Properties]
- Formula: C20H21N
- Exact mass: 275.1674
- Mol weight: 275.39

This compound is Cyclobenzaprine.
KEGG compound C06931

[Comment]
- Same as: D07758

[Cross-references]
- CAS: 303-53-7
- PubChem: 9148
- ChEBI: 3996
- J-GLOBAL: J5.490I
